Organism: Mannheimia succiniciproducens (strain KCTC 0769BP / MBEL55E)

Sub-pathway: biotin from 7,8-diaminononanoate
Step 1 of 2: ATP-dependent dethiobiotin synthetase BioD, gene bioD (MS1006), UniProt Q65TU7, EC 6.3.3.3
  (7R,8S)-7,8-diammoniononanoate + CO2 + ATP = (4R,5S)-dethiobiotin + ADP + phosphate + 3 H(+) [RHEA:15805]
  Cofactors: Mg(2+)
  Location: Cytoplasm
  Evidence for the pathway: by sequence model
Step 2 of 2: Biotin synthase, gene bioB (MS1523), UniProt Q65SD0, EC 2.8.1.6
  (4R,5S)-dethiobiotin + (sulfur carrier)-SH + 2 reduced [2Fe-2S]-[ferredoxin] + 2 S-adenosyl-L-methionine = (sulfur carrier)-H + biotin + 2 5'-deoxyadenosine + 2 L-methionine + 2 oxidized [2Fe-2S]-[ferredoxin] [RHEA:22060]
  Cofactors: [4Fe-4S] cluster, [2Fe-2S] cluster
  Function: Catalyzes the conversion of dethiobiotin (DTB) to biotin by the insertion of a sulfur atom into dethiobiotin via a radical-based mechanism.
  Evidence for the pathway: by sequence model

Pathway: biotin biosynthesis (cofactor biosynthesis) in Mannheimia succiniciproducens (strain KCTC 0769BP / MBEL55E).
